1-butyrylglycerol
Rattus norvegicus, Comparative Toxicogenomics Database, MeSH C063895

Interactions in context:
- 1-butyrylglycerol promotes the reaction [[GK protein results in increased metabolism of Glycerol] which results in increased chemical synthesis of alpha-glycerophosphoric acid] (PMID 9606984)
- GK protein results in increased metabolism of 1-butyrylglycerol (PMID 9606984)
